# Thyroid cancer
Organism: Homo sapiens
SIGNOR pathway: SIGNOR-TC

Thyroid cancer (TC) is the most common tumor of the endocrine system. The most frequent type of TC is papillary thyroid cancer (PTC), comprising 90% of all cases. The second most common type is follicular thyroid cancer (FTC) that accounts for 10% of total. PTCs and FTCs both arise from the thyroid follicular cells and are termed differentiated thyroid cancer (DTC). Medullary thyroid cancer (MTC) instead arises from the parafollicular C cells and represents 5% of all TCs. Finally, anaplastic thyroid cancer is one of the most aggressive TCs and can arise from DTCs that dedifferentiate or it can develop de-novo. Ionizing radiation is the only exogenous factor which has been identified as causing TC, mostly the papillary form. PCs frequently have genetic alterations leading to the activation of the MAPK signaling pathway like point mutations of the BRAF and RAS genes and RET/PTC rearrangement. BRAFV600E results in the constitutive activation of this serine/threonine kinase and occurs in approximately 45% of PTCs. Gene translocations resulting in oncogenic rearrangements in PC are best exemplified by more than 10 types of RET–PTC translocations resulting in oncoproteins that activate the MAPK and PI3K–AKT pathways. Most frequent alterations in FC include RAS mutations and PAX8-PARγ rearrangement. Point mutations of RET receptor are crucial for the development of medullary carcinomas. Many of these mutations, particularly those involved in the activation of the MAPK pathway, are being explored as therapeutic targets for thyroid cancer.

Causal relations, from stimulus to outcome:
- TGFB1 (Transforming growth factor beta-1 proprotein) [extracellular] represses the expression of SLC5A5 [receptor] by transcriptional regulation (indirect).
  Evidence (PMID 14623893; Homo sapiens): The sodium/iodide symporter mediates the active transport of iodide in thyroid follicular cells. A number of agents regulate NIS expression; among these, TGF-β is a potent inhibitor of both iodide uptake and NIS gene expression
- TGFB1 [extracellular] up-regulates the activity of TGFBR1 [receptor] by binding.
  Evidence (PMID 22703233; Homo sapiens): TGFbeta signals are transmitted via a cell surface receptor complex consisting of the TGFbeta type I receptor (TbetaRI) and TGFbeta type II receptor (TbetaRII). To initiate signal transduction, TGFbeta binds to TbetaRII, which in turn recruits TbetaRI, leading to the formation of a tetrameric receptor complex.
- TSHB (Thyrotropin subunit beta) [extracellular] stabilizes SLC5A5 [receptor] (indirect).
  Evidence (PMID 14623893; Homo sapiens): Uptake is stimulated by TSH, the master hormone for thyroid gland regulation. TSH stimulation results, at least in part, from the cAMP-mediated increase in NIS biosynthesis. TSH not only stimulates NIS transcription and biosynthesis but is also required for modulating the NIS phosphorylation pattern, maintaining its half-life, and retaining NIS at the thyrocyte plasma membrane
- TSHB [extracellular] increases the expression of SLC5A5 [receptor] by transcriptional regulation.
  Evidence (PMID 14623893; Homo sapiens): I– uptake is stimulated by TSH, the master hormone for thyroid gland regulation. TSH stimulation results, at least in part, from the cAMP-mediated increase in NIS biosynthesis. TSH not only stimulates NIS transcription and biosynthesis but is also required for modulating the NIS phosphorylation pattern, maintaining its half-life, and retaining NIS at the thyrocyte plasma membrane
- Ionizing radiation (stimulus) [extracellular] up-regulates CCDC6-RET (fusion protein) (indirect).
  Evidence (PMID 23128507; Homo sapiens): In PTC, genomic rearrangements juxtapose the RET tyrosine kinase domain to unrelated genes, thereby creating dominantly transforming oncogenes, denominated RET/PTC. The RET/PTC rearrangements are the 2nd most common genetic alteration described in PTC and observed in ∼13–43% of cases, mostly in pediatric cancers or in individuals exposed to ionizing radiation from nuclear accidents
- Ionizing radiation (stimulus) [extracellular] up-regulates ELE1-RET (fusion protein) (indirect).
  Evidence (PMID 23128507; Homo sapiens): In PTC, genomic rearrangements juxtapose the RET tyrosine kinase domain to unrelated genes, thereby creating dominantly transforming oncogenes, denominated RET/PTC. The RET/PTC rearrangements are the 2nd most common genetic alteration described in PTC and observed in ∼13–43% of cases, mostly in pediatric cancers or in individuals exposed to ionizing radiation from nuclear accidents
- RET (Proto-oncogene tyrosine-protein kinase receptor Ret) [receptor] up-regulates the activity of PDPK1 by phosphorylation at Tyr9 (ARTTSQLyDAVPIQS).
  Evidence (PMID 12738763; Cricetulus griseus): Ret/ptc (rearranged in transformation/papillary thyroid carcinomas) tyrosine kinase phosphorylates and activates phosphoinositide-dependent kinase 1 (pdk1) ret/ptc phosphorylates a specific tyrosine (y9) residue located in the n-terminal region of pdk1.
- RET [receptor] up-regulates SHC1 by binding.
  Evidence (PMID 8183561; Homo sapiens): We have shown that the sh2 domain of the adaptor protein shc coimmunoprecipitates with all the ret.
- TGFBR1 (TGF-beta receptor type-1) [receptor] up-regulates SHC1 by phosphorylation.
  Evidence (PMID 17673906; Mus musculus, 3T3-Swiss albino cell): We now report that upon TGF-_ stimulation, T_RI phosphorylates ShcA on serine and, to a lesser degree, on tyrosine to activate Erk MAP kinases.
- SLC5A5 (Sodium/iodide cotransporter) [receptor] up-regulates the activity of iodide (small molecule) by chemical activation.
  Evidence (PMID 14623893; Homo sapiens): Iodide is an essential element in thyroid physiology as a critical component of thyroxine and triiodothyronine molecules and a key regulator of thyroid gland function. The first step in iodide metabolism is represented by thyroid trapping, which is achieved by an active, energy-dependent transport process across the basolateral plasma membrane of the thyrocytes. The protein responsible for this process, the sodium/iodide symporter (NIS),1 is an intrinsic plasma membrane protein that mediates active transport of I- in the thyroid, lactating mammary gland, stomach, and salivary glands
- PDPK1 (3-phosphoinositide-dependent protein kinase 1) up-regulates the activity of AKT (protein family) by phosphorylation at Thr308 (KDGATMKtFCGTPEY).
  Evidence (PMID 9512493; Homo sapiens, muscle, skeletal muscle, myotube): The activation of PKBbeta and PKBamma by PDK11 was accompanied by the phosphorylation of the residues equivalent to Thr308 in PKBalpha, namely Thr309 (PKBbeta) and Thr305 (PKBgamma)
  Evidence (PMID 10226025; Rattus norvegicus, brain): Protein kinase B (PKB) is activated by phosphorylation of Thr308 and of Ser473. Thr308 is phosphorylated by the 3-phosphoinositide-dependent protein kinase-1 (PDK1) but the identity of the kinase that phosphorylates Ser473 (provisionally termed PDK2) is unknown.
  Evidence (PMID 15743829; Homo sapiens): 3-phosphoinositide-dependent kinase 1 (PDK1) phosphorylates the activation loop of a number of protein serine/threonine kinases of the AGC kinase superfamily, including protein kinase B (PKB; also called Akt),
- PDPK1 up-regulates the activity of MEK1/2 (protein family) by phosphorylation.
  Evidence (PMID 15175348; Homo sapiens, HEK-293 cell): In vitro kinase assay revealed that the direct targets of pdk1 in the mapk pathway were the upstream mapk kinases mek1 and mek2. The identified pdk1 phosphorylation sites in mek1 and mek2 are ser222 and ser226, respectively, and are known to be essential for full activation
- PDPK1 up-regulates MEK1/2 (protein family) by phosphorylation.
  Evidence (PMID 15175348; Homo sapiens): The identified pdk1 phosphorylation sites in mek1 and mek2 are ser222 and ser226, respectively, and are known to be essential for full activation.
- SHC1 (SHC-transforming protein 1) up-regulates GRB2 by binding.
  Evidence (PMID 10207047; Homo sapiens, B-lymphocyte): The results indicate that ship, shc, and grb2 form a ternary complex in stimulated b cells, with grb2 stabilizing the interaction between shc and ship. The interactions between shc, grb2, and ship are therefore analogous to the interactions between shc, grb2, and sos. Shc and grb2 may help to localize ship to the cell membrane, regulating ship's inhibitory function following bcr stimulation.
  Evidence (PMID 17673906; Mus musculus, 3T3-Swiss albino cell): TGF-beta-induced ShcA phosphorylation induces ShcA association with Grb2 and Sos, thereby initiating the well-characterised pathway linking receptor tyrosine kinases with Erk MAP kinases.
  Evidence (PMID 24737791; Homo sapiens, T-lymphocyte, leukemia cell, lymphoma cell): The signaling mechanism utilizes an adaptor protein, shc, which binds to a phosphotyrosine residue on the il-2/15r?, Resulting in activation of grb2 and onto akt via the shc-grb2-gab2-pi3k-akt signaling pathway to increase cell proliferation and/or survival
- SHC1 up-regulates SOS1 by binding.
  Evidence (PMID 17673906; Mus musculus, 3T3-Swiss albino cell): TGF-beta-induced ShcA phosphorylation induces ShcA association with Grb2 and Sos, thereby initiating the well-characterised pathway linking receptor tyrosine kinases with Erk MAP kinases.
- ELE1-RET (fusion protein) up-regulates the activity of SHC1 by binding.
  Evidence (PMID 16946010; Homo sapiens): RET/PTC is tumorigenic in thyroid follicular cells; it transforms thyroid cells in culture and gives rise to thyroid carcinomas in transgenic mice. effects of RET/PTC activation require signaling along the MAPK pathway and, more specifically, the presence of the functional BRAF kinase. all breakpoints in the RET gene occur within intron 11, leaving intact the TK domain of the receptor and enabling the RET/PTC oncoprotein to bind SHC via Y1062 and activate the RAS-RAF-MAPK cascade
- CCDC6-RET (fusion protein) up-regulates the activity of SHC1 by binding.
  Evidence (PMID 16946010; Homo sapiens): RET/PTC is tumorigenic in thyroid follicular cells; it transforms thyroid cells in culture and gives rise to thyroid carcinomas in transgenic mice. effects of RET/PTC activation require signaling along the MAPK pathway and, more specifically, the presence of the functional BRAF kinase. all breakpoints in the RET gene occur within intron 11, leaving intact the TK domain of the receptor and enabling the RET/PTC oncoprotein to bind SHC via Y1062 and activate the RAS-RAF-MAPK cascade
- iodide (small molecule) up-regulates the quantity of 3,5-diiodo-L-tyrosine (small molecule) as its precursor.
  Evidence (PMID 23349248; Homo sapiens): After transport through the apical membrane, I− is covalently bound to the tyrosyl residues of Tg by thyroid peroxidase (TPO).
- iodide (small molecule) up-regulates the activity of TPO by chemical activation.
  Evidence (PMID 23349248; Homo sapiens, thyroid follicle): After transport through the apical membrane, Iodide is covalently bound to the tyrosyl residues of Tg by thyroid peroxidase (TPO).
- GRB2 (Growth factor receptor-bound protein 2) up-regulates the activity of SOS1 by relocalization.
  Evidence (PMID 8479541; Homo sapiens; GRB2 associated guanine nucleotide exchange factor Sos activates Ras through the exchange of GDP for GTP): Furthermore, our results indicate that the interaction domains of sos1 and grb2 have evolved so as to bind ligands not with maximal strength but with specificities and affinities that maintain cooperativity. Grb2 binds and activates sos, which then activates ras, and this activates p110 independently of p85.
  Evidence (PMID 23452850; Mus musculus, embryonic cell line; GRB2 associated guanine nucleotide exchange factor Sos activates Ras through the exchange of GDP for GTP): Interaction domains of sos1/grb2 are finely tuned for cooperative control of embryonic stem cell fate.
- SOS1 (Son of sevenless homolog 1) up-regulates KRAS as a guanine nucleotide exchange factor.
  Evidence (PMID 25624485; Homo sapiens; Ras proteins bind GDP/GTP and possess intrinsic GTPase activity.): Because the KRAS-GDP to KRAS-GTP transition catalyzed by the GEF, son of sevenless 1 (SOS1), represents the rate-limiting step for nucleotide exchange, disrupting the activating SOS1/KRAS protein interaction has also been the focus of drug development efforts
- AKT (protein family: AKT1, AKT2, AKT3) destabilizes FOXO3 [nuclear factor] by phosphorylation at Ser253 (APRRRAVsMDNSNKY), Thr32 (QSRPRSCtWPLQRPE), Ser315 (DFRSRTNsNASTVSG).
  Evidence (PMID 19951971): AKT phosphorylates FOXO3a at three conserved sites (Thr32, Ser253 and Ser315), therefore creating binding sites for the 14-3-3 chaperone proteins and leading to the active export of FOXO3a to the cytoplasm where it is targeted for proteasomal degradation.
- AKT (protein family) up-regulates Survival (phenotype) (indirect).
  Evidence (PMID 16288293; Homo sapiens): Akt promotes both cell growth and cell survival by inactivating its downstream substrates including GSK3, BAD, FOXO and TSC2.
- AKT (protein family) up-regulates the activity of CTNNB1 (indirect).
  Evidence (PMID 16293724; Homo sapiens): We show that pge2 stimulates colon cancer cell growth through its heterotrimeric guanine nucleotide-binding protein (g protein) coupled receptor, ep2, by a signaling route that involves the activation of phosphoinositide 3-kinase and the protein kinase akt by free g protein bg subunits and the direct association of the g protein as subunit with the regulator of g protein signaling (rgs) domain of axin. This leads to the inactivation and release of glycogen synthase kinase 3b from its complex with axin, thereby relieving the inhibitory phosphorylation of b-catenin and activating its signaling pathway.
- AKT (protein family) up-regulates CTNNB1 by phosphorylation at Ser552 (QDTQRRTsMGGTQQQ).
  Evidence (PMID 17287208; Homo sapiens): Phosphorylation of beta-catenin by akt promotes beta-catenin transcriptional activity we have demonstrated that akt phosphorylates beta-catenin at ser552 in vitro and in vivo.
- AKT (protein family) down-regulates BRAF by phosphorylation at Ser364 (FGQRDRSsSAPNVHI), Ser428 (GPQRERKsSSSSEDR), Thr440 (EDRNRMKtLGRRDSS).
  Evidence (PMID 10869359; Homo sapiens): We show that phosphorylation of b-raf by akt occurs at multiple residues within its amino terminal regulatory domain, at both the conserved and unique phosphorylation sites. Akt phosphorylated b-raf on s364 and s428 to inactivate its kinase activity b-raf contains three akt consensus sites, table i. One site, ser364 is conserved with c-raf;however, two sites, ser428 and thr439, are unique to b-raf
- MEK1/2 (protein family: MAP2K2, MAP2K1) up-regulates ERK1/2 (protein family) by phosphorylation.
  Evidence (PMID 11971971; Homo sapiens): Mapk1 is phosphorylated by map2k1/mek1 and map2k2/mek2 on thr-185 and tyr-187 in response to external stimuli like insulin or ngf. Both phosphorylations are required for activity.
- KRAS (GTPase KRas) up-regulates the activity of BRAF by binding.
  Evidence (PMID 21779497; Homo sapiens): The raf family of proteins (raf-1, a-raf, and b-raf) is serine/threonine kinases that bind to the effector region of ras-gtp, thus inducing translocation of the protein to the plasma membrane. Once there, raf proteins are activated and phosphorylated by different protein kinases.
- TPO (Thyroid peroxidase) up-regulates the activity of TG by catalytic activity.
  Evidence (PMID 23349248; Homo sapiens): After transport through the apical membrane, I− is covalently bound to the tyrosyl residues of Tg by thyroid peroxidase (TPO).
- BRAF (Serine/threonine-protein kinase B-raf) up-regulates the quantity of TGFB1 [extracellular] by relocalization (indirect).
  Evidence (PMID 19861538; Homo sapiens): The BRAFV600E oncogene induces transforming growth factor beta secretion leading to sodium iodide symporter repression and increased malignancy in thyroid cancer. BRAF induces TGFβ secretion leading to NIS repression in a MEK-ERK–independent manner but cooperating with the MEK-ERK pathway to induce strong tumor invasion, two major traits acquired during PTC progression.
- BRAF represses the expression of SLC5A5 [receptor] by transcriptional regulation.
  Evidence (PMID 19861538; Homo sapiens): The BRAFV600E oncogene induces transforming growth factor beta secretion leading to sodium iodide symporter repression and increased malignancy in thyroid cancer. BRAF induces TGFβ secretion leading to NIS repression in a MEK-ERK–independent manner but cooperating with the MEK-ERK pathway to induce strong tumor invasion, two major traits acquired during PTC progression.
- BRAF up-regulates the activity of MEK1/2 (protein family) by phosphorylation.
  Evidence (PMID 21900390; Homo sapiens): BRAFV600E has been shown to initiate thyroid follicular cell transformation. The BRAFV600E mutation disrupts the hydrophobic interaction, enabling the BRAF kinase to fold into a catalytically active formation, resulting in an almost 500-fold increase in kinase activity. Mutant BRAF can dimerize and activate MEK without Ras activation.
  Evidence (PMID 8131746; Mus musculus): Activation of mek family kinases requires phosphorylation of two conserved ser/thr residueserine residues 218 and 222 of human mek1 are the primary sites for phosphorylation by c-raf.
  Evidence (PMID 8413257; in vitro): Raf-1 phosphorylation of MEK activated it, as judged by its ability to stimulate the phosphorylation of myelin basic protein by glutathione S-transferase-ERK1.
- BRAF up-regulates MEK1/2 (protein family) by phosphorylation.
  Evidence (PMID 8668348; Homo sapiens): We show that, consequently, b-raf interacts with mek-1 and mek-2 with a better affinity than does c-raf-1, thus strengthening the notion that b-raf is a stronger mek activator than c-raf-l.
- CTNNB1 (Catenin beta-1) down-regulates PPARG [nuclear factor] (indirect).
  Evidence (PMID 10937998; Homo sapiens, myoblast): Wnt-10b, is a molecular switch that governs adipogenesis. Wnt signaling maintains preadipocytes in an undifferentiated state through inhibition of the adipogenic transcription factors ccaat/enhancer binding protein alpha (c/ebpalpha) and peroxisome proliferator- activated receptor gamma (ppargamma).
- CTNNB1 increases the expression of MYC [nuclear factor] by transcriptional regulation (indirect).
  Evidence (PMID 16510874; Homo sapiens): Beta-cat promotes h3k4 trimethylation at the c-myc gene in vivo. H3k4 trimethylation in vivo requires prior ubiquitination of h2b, and we find that ubiquitin is necessary for transcription initiation on chromatin but not nonchromatin templates in vitro.Chromatin Immunoprecipitation experiments reveal that beta-cat recruits pygopus, bcl-9/legless, and mll/set1-type complexes to the c-myc enhancertogether with the negative wnt regulators, apc, and betatrcp.
- ERK1/2 (protein family: MAPK3, MAPK1) down-regulates BRAF by phosphorylation at Thr401 (STTGLSAtPPASLPG).
  Evidence (PMID 21135229; Homo sapiens): We show that b-raf is a calcineurin substrate;among calcineurin target residues on b-raf is t401, a site of negative feedback phosphorylation by erk1/2. Blocking calcineurin activity in _ cells prevents dephosphorylation of b-raf t401 and decreases b-raf and erk1/2 activities.
- ERK1/2 (protein family) increases the expression of PPARG [nuclear factor] by phosphorylation.
  Evidence (PMID 12270934; Mus musculus, 3T3-L1 cell): Our results suggest that activation of the MEK/ERK signaling pathway during the initial 12 h of adipogenesis enhances the activity of factors that regulate both C/EBPalpha and PPARgamma expression.
- FOXO3 (Forkhead box protein O3) [nuclear factor] up-regulates Apoptosis (phenotype) (indirect).
  Evidence (PMID 14976264; Homo sapiens, HEK-293 cell): Sirt1 inhibited foxo3's ability to induce cell death.
- TG (Thyroglobulin) up-regulates Thyroid_hormonogenesis (phenotype) (indirect).
  Evidence (PMID 30886364; Homo sapiens, tunica interna bulbi): In humans, the thyroid hormones T3 and T4 are synthesized in the thyroid gland in a process that crucially involves the iodoglycoprotein thyroglobulin. The overall structure of thyroglobulin is conserved in all vertebrates. Upon thyroglobulin delivery from thyrocytes to the follicular lumen of the thyroid gland via the secretory pathway, multiple tyrosine residues can become iodinated to form mono-iodotyrosine (MIT) and/or di-iodotyrosine (DIT); however, selective tyrosine residues lead to preferential formation of T4 and T3 at distinct sites.
- MYC (Myc proto-oncogene protein) [nuclear factor] up-regulates Proliferation (phenotype) (indirect).
  Evidence (PMID 9552384; Homo sapiens): C-myc has emerged as one of the central regulators of mammalian cell proliferation.
- PPARG (Peroxisome proliferator-activated receptor gamma) [nuclear factor] represses the expression of CTNNB1 by transcriptional regulation (indirect).
  Evidence (PMID 20303941; Homo sapiens): The results from mammalian one-hybrid experiments showed that functional ppar gamma was necessary for ligand-dependent inhibition of beta-catenin transactivation.
- PPARG [nuclear factor] down-regulates the activity of PTEN.
  Evidence (PMID 23128507; Homo sapiens; PAX8-PPARγ fusion protein): The PAX8-PPARγ rearrangement leads to strong induction of the PPARγ protein and the consequent abrogation of the normal PPARγ function. PPARγ overexpression abolishes the PTEN-inhibitory effect on immunoactive AKT, which in turn induces the PI3K signaling pathway.
- PTEN (Phosphatidylinositol 3,4,5-trisphosphate 3-phosphatase and dual-specificity protein phosphatase PTEN) down-regulates the quantity of PIP3 (small molecule) [receptor] by chemical modification.
  Evidence (PMID 11875759; Homo sapiens): PTEN dephosphorylates PI3P, lowering its cellular levels and resulting in the down-regulation of AKT.
- PIP3 (small molecule) [receptor] up-regulates the activity of PDPK1 by chemical activation.
  Evidence (PMID 9094314; in vitro): We tested the kinase in the presence of several inositol phospholipids and found that only low micromolar concentrations of the D enantiomers of either phosphatidylinositol 3,4,5-triphosphate (PtdIns(3,4,5)P3) or PtdIns(3,4)P2 were effective in potently activating the kinase, which has been named PtdIns(3,4,5)P3-dependent protein kinase-1 (PDK1)
- PIP3 (small molecule) [receptor] up-regulates the activity of PDPK1 by relocalization.
  Evidence (PMID 9637919; Chlorocebus aethiops): In response to PDGF, binding of ptdlns (3,4,5)p3 and/or ptdlns(3,4)p2 to the PH domain of PDK-1 causes its translocation to the plasma membrane where it co-localises with PKB, significantly contributing to the scale of PKB activation.
  Evidence (PMID 21798082; Homo sapiens): Pip3 acts in turn as a docking site for two kinases, phosphoinositide-dependent kinase 1 (PDK1) and AKT, and the subsequent phosphorylation of AKT at serine 308 by PDK1, leading to AKT activation.

Genes: AKT1, AKT2, AKT3, BRAF, CTNNB1, FOXO3, GRB2, KRAS, MAP2K1, MAP2K2, MAPK1, MAPK3, MYC, PDPK1, PPARG, PTEN, RET, SHC1, SLC5A5, SOS1, TG, TGFB1, TGFBR1, TPO, TSHB